Ankrd11 mouse PMID:25413698
GO-CAM causal activity model. Organism: Mus musculus.

Activities:
1. activity of Ankrd11 [mutant phenotype: PMID 25413698]
   is causally upstream of or within protein catabolic process [mutant phenotype: PMID 25413698]

2. activity of Ankrd11 [mutant phenotype: PMID 25413698]
   is causally upstream of or within gene expression [mutant phenotype: PMID 25413698]

Gene products: Ankrd11